Type II Methanotroph Pathway (PW064716)

Organism: Methylosinus trichosporium OB3b
Category: Metabolic

Summary:
Type II methanotroph pathway

Compounds and other labels in the diagram:
3-Hydroxybutyryl-CoA; Crotonoyl-CoA